HJURP: pathway-derived functional interactions
Reactome functional interaction network. Organism: Homo sapiens.

HJURP is acted on by [catalysis] CCNA2, CDK1.
HJURP is functionally linked, without direction, to [same complex, shared input] CENPC, CENPH, CENPI, CENPK, CENPL, CENPM, CENPN, CENPO, CENPP, CENPQ, CENPS, CENPT, CENPU, CENPW, CENPX, ITGB3BP, KNL1, MIS18A, MIS18BP1, OIP5.
HJURP is functionally linked, without direction, to [same complex] CENPA, H4C1, NPM1, RBBP4, RBBP7, RUVBL1.
HJURP is functionally linked, without direction, to [shared input] RSF1, SMARCA5.